EC 2.8.3.13: succinate--hydroxymethylglutarate CoA-transferase

Class: Transferases (EC 2.-.-.-) > Transferring sulfur-containing groups (EC 2.8.-.-) > CoA-transferases (EC 2.8.3.-)
Reaction catalysed:
- 3-hydroxy-3-methylglutarate + succinyl-CoA = (3S)-3-hydroxy-3-methylglutaryl-CoA + succinate
Rhea reactions: 3-hydroxy-3-methylglutarate + succinyl-CoA = (3S)-3-hydroxy-3-methylglutaryl-CoA + succinate (RHEA:12284); 3-hydroxy-3-methylglutarate + malonyl-CoA = (3S)-3-hydroxy-3-methylglutaryl-CoA + malonate (RHEA:24948)
Comments:
- Malonyl-CoA can also act as donor, more slowly.

Swiss-Prot proteins (3 in 3 organisms):
- Homo sapiens (Human): SUGCT (Q9HAC7)
- Mus musculus (Mouse): Sugct (Q7TNE1)
- Rattus norvegicus (Rat): Sugct (Q68FU4)
